Plasma kallikrein (KLKB1, UniProt P03952)

Organism: Homo sapiens
EC: 3.4.21.34

Reactions catalysed:
Coagulation factor XII => Coagulation factor XIIa
Coagulation factor XII => Coagulation factor XIIa + Kininogen-1

Function:
The enzyme cleaves Lys-Arg and Arg-Ser bonds. It activates, in a reciprocal reaction, factor XII after its binding to a negatively charged surface. It also releases bradykinin from HMW kininogen and may also play a role in the renin-angiotensin system by converting prorenin into renin